Possible Homo sapiens genes, matched automatically to the figure's text: BNIP3, OPA1, CAT, UCP2, MFN1, MFN2
Possible Mus musculus genes, matched automatically to the figure's text: Bnip3, Opa1, Cat, Ucp2, Mfn1, Mfn2

Caption: ROS in HFrEF pathogenesis (created with BioRender.com on 9 February 2022). Decrease in O2 and nutrient supply in cardiomyocytes results in ROS overproduction. Increase in ROS leads to MMP activation and consequently fibroblast proliferation, vacuolar degeneration, excitation-contraction coupled protein oxidation (consequently leading to decrease in contractile function of cardiomyocytes) and oxidation of mitochondrial OMM and IMM proteins. OMM protein damage results in MAPK pathway activation, leading to apoptosis. IMM protein OPA1 oxidation (resulting in inhibition) with BNIP3 inhibition by ROS causes mitochondrial fragmentation. Both mitochondrial and other cytosol protein oxidation by ROS lead to decrease in ETC protein expression, resulting in ATP production decrease, resulting in poor contraction. Hyperacetylation of ETC complexes, fatty acid beta-oxidation and TCA cycle proteins lead to inhibition of its activity. SIRT, in healthy cardiomyocytes, inhibits hyperacetylation and activates AMPK-induced pathway, leading to enzyme-antioxidant synthesis which leads to hypertrophy inhibition. Excess of ROS inhibits beneficial SIRT effects. (EF—ejection fraction; MMP—matrix metalloproteinase; ROS—reactive oxygen species; BNIP3—mitochondrial mitophagy marker; OPA1—optic atrophy 1 protein; DRP1—dynamin-related protein 1; MFN2—mitofusin 2; MAPK—mitogen-activated protein kinase; ETC—electron transport chain; β-OX—beta-oxidation; SIRT—sirtuin family of NAD+-dependent deacetylases; TCA—tricarboxylic acid cycle; LKB1—liver kinase B1; AMP—adenosine monophosphate; AMPK—AMP activated protein kinase; SOD—superoxide dismutase; CAT—chloramphenicol acetyltransferase; UCP2—uncoupling protein 2).
Paper: Reactive Oxygen Species Induced Pathways in Heart Failure Pathogenesis and Potential Therapeutic Strategies. Aušra Mongirdienė, et al. Biomedicines. 2022 Mar;10(3):602. PMC8945343, F4
Pathway figure: Reactive Oxygen Species Induced Pathways in Heart Failure Pathogenesis and Potential Therapeutic Strategies
